mir430c-6 (ZFIN:ZDB-MIRNAG-090929-218)
GO-CAM causal activity model. Organism: Danio rerio.

Annotated activities:
- mir430c-6 acts causally upstream of or within ventricular system development [PMID 20448148]